MCO12 (SGD:S000007615)
Organism: Saccharomyces cerevisiae S288C
Type: Gene Ontology causal activity model

Annotated activities:
- MFI2 has lipid binding; occurs in mitochondrial outer membrane; part of mitochondrial membrane fission (part of mitophagy) [PMID 41530540]
Other statements:
- MFI2 (located in cytoplasm) [PMID 14562095]